Calvin cycle in Spinacia oleracea (Spinach)

Class: Carbohydrate biosynthesis

Member: Glyceraldehyde-3-phosphate dehydrogenase A, chloroplastic, gene GAPA, UniProt P19866, EC 1.2.1.13
  D-glyceraldehyde 3-phosphate + phosphate + NADP(+) = (2R)-3-phospho-glyceroyl phosphate + NADPH + H(+) [RHEA:10296]
  Location: Plastid, chloroplast
Member: Glyceraldehyde-3-phosphate dehydrogenase B, chloroplastic, gene GAPB, UniProt P12860, EC 1.2.1.13
  D-glyceraldehyde 3-phosphate + phosphate + NADP(+) = (2R)-3-phospho-glyceroyl phosphate + NADPH + H(+) [RHEA:10296]
  Location: Plastid, chloroplast
Member: Transketolase, chloroplastic, UniProt O20250, EC 2.2.1.1
  D-sedoheptulose 7-phosphate + D-glyceraldehyde 3-phosphate = aldehydo-D-ribose 5-phosphate + D-xylulose 5-phosphate [RHEA:10508] PMID:8980496
  Cofactors: Mg(2+), Ca(2+), Mn(2+), Co(2+), thiamine diphosphate
  Location: Plastid, chloroplast thylakoid membrane
Member: Sedoheptulose-1,7-bisphosphatase, chloroplastic, UniProt O20252, EC 3.1.3.37
  D-sedoheptulose 1,7-bisphosphate + H2O = D-sedoheptulose 7-phosphate + phosphate [RHEA:17461]
  Cofactors: Mg(2+)
  Location: Plastid, chloroplast
Member: Phosphoribulokinase, chloroplastic, UniProt P09559, EC 2.7.1.19
  D-ribulose 5-phosphate + ATP = D-ribulose 1,5-bisphosphate + ADP + H(+) [RHEA:19365]
  Regulation: Light regulated via thioredoxin by reversible oxidation/reduction of sulfhydryl/disulfide groups.
  Location: Plastid, chloroplast
Member: Fructose-1,6-bisphosphatase, chloroplastic, UniProt P22418, EC 3.1.3.11
  beta-D-fructose 1,6-bisphosphate + H2O = beta-D-fructose 6-phosphate + phosphate [RHEA:11064]
  Cofactors: Mg(2+)
  Location: Plastid, chloroplast
Member: Phosphoglycerate kinase, chloroplastic, UniProt P29409, EC 2.7.2.3
  (2R)-3-phosphoglycerate + ATP = (2R)-3-phospho-glyceroyl phosphate + ADP [RHEA:14801]
  Cofactors: Mg(2+)
  Location: Plastid, chloroplast
Member: Ribulose-phosphate 3-epimerase, chloroplastic, gene RPE, UniProt Q43157, EC 5.1.3.1
  D-ribulose 5-phosphate = D-xylulose 5-phosphate [RHEA:13677] PMID:8616224, PMID:9733539, PMID:9890975
  Cofactors: Co(2+), Fe(2+), Mn(2+), Zn(2+)
  Location: Plastid, chloroplast thylakoid membrane
  Evidence for the pathway: experimental (PMID:8616224, PMID:9523694, PMID:9733539, PMID:9890975)
Member: Triosephosphate isomerase, chloroplastic, gene TPIP1, UniProt P48496, EC 5.3.1.1
  D-glyceraldehyde 3-phosphate = dihydroxyacetone phosphate [RHEA:18585]
  Location: Plastid, chloroplast
